MNXR94959: 3-oxoacyl-[acyl-carrier-protein] synthase (n-C16:0)

Reaction: CO2 (MNXM13) + 3-Oxohexadecanoyl-[acyl-carrier protein] (MNXM728600) + acyl carrier protein = myristoyl-[acyl-carrier protein] (MNXM728548) + carboxyacetyl-[acyl-carrier protein] (MNXM731937)
Not balanced or not checked.
Compounds:
- CO2 (MNXM13; chebi:16526), CO2, charge 0, SMILES O=C=O
- 3-Oxohexadecanoyl-[acyl-carrier protein] (MNXM728600; biggM:3opalmACP), C27H49N2O9PS*, charge -1, SMILES [*]OP(=O)([O-])OCC(C)(C)C(O)C(=O)NCCC(=O)NCCSC(=O)CC(=O)CCCCCCCCCCCCC
- acyl carrier protein (named as in the source reaction)
- myristoyl-[acyl-carrier protein] (MNXM728548; chebi:50651), C14H27OS*, charge 0, SMILES [*]SC(=O)CCCCCCCCCCCCC
- carboxyacetyl-[acyl-carrier protein] (MNXM731937; chebi:17330), C3H3O3S*, charge 0, SMILES [*]SC(=O)CC(=O)O
EC numbers: 2.3.1.86 (fatty-acyl-CoA synthase system)

The same reaction in each source database:
- BiGG 3OAS160 (3-oxoacyl-[acyl-carrier-protein] synthase (n-C16:0)): 3-Oxohexadecanoyl-[acyl-carrier protein] + Acyl carrier protein + CO2 CO2 = H+ + Malonyl-[acyl-carrier protein] + Myristoyl-ACP (n-C14:0ACP)
- BiGG 3OAS160_1 (3-oxoacyl-[acyl-carrier-protein] synthase (n-C16:0)): 3-Oxohexadecanoyl-[acyl-carrier protein] + Acyl carrier protein + CO2 CO2 = Malonyl-[acyl-carrier protein] + Myristoyl-ACP (n-C14:0ACP)
- BiGG 3OAS160_h (3-oxoacyl-[acyl-carrier-protein] synthase (n-C16:0)): 3-Oxohexadecanoyl-[acyl-carrier protein] + Acyl carrier protein + CO2 CO2 = H+ + Malonyl-[acyl-carrier protein] + Myristoyl-ACP (n-C14:0ACP)
- BiGG 3OAS160_m (3-oxoacyl-[acyl-carrier-protein] synthase (C16:0 forming)(mitochondrial)): Acyl carrier protein + CO2 CO2 + 3-Oxohexadecanoyl-[acyl-carrier protein] = H+ + Malonyl-[acyl-carrier protein] + Myristoyl-ACP (n-C14:0ACP)
